Metabolic profiling of the three neural derived embryonal pediatric tumors retinoblastoma, neuroblastoma and medulloblastoma, identifies distinct metabolic profiles
Metabolic profiling of the three neural derived embryonal pediatric tumors retinoblastoma, neuroblastoma and medulloblastoma, identifies distinct metabolic profiles. Sarah E. Kohe, et al. Oncotarget. 2018 Feb 16;9(13):11336-11351. PMC5834290, Figure 6

Five metabolites were highly significant across this pathway, p < 0.0001(indicated by solid boxes with blue shading). Glutamine was also significant, p < 0.001, dotted box. Alanine was not significantly different. Metabolites in small text with no borders were not detected by 1H-MRS methods. This pathway is a modified metabolic pathway from KEGG database.
